KIAA0513
Signalling relations curated in SPIKE. Organism: Homo sapiens.

Upstream: MYC inhibits (-) KIAA0513 by transcription regulation. MYC putative target genes [Zeller 2006, PMID 17093053]